MNXR152910: reaction in the MetaNetX namespace

Reaction: 10methyl stearyoyl-ACP + 1-hexadecanoyl-sn-glycero-3-phosphate = 1,2-sn-glycerol 3-phosphate + acyl carrier protein
Not balanced or not checked.
Compounds:
- 10methyl stearyoyl-ACP (MNXM3431; biggM:mstrACP)
- 1-hexadecanoyl-sn-glycero-3-phosphate (MNXM732965; chebi:57518), C19H37O7P, charge -2, SMILES CCCCCCCCCCCCCCCC(=O)OC[C@@H](O)COP(=O)([O-])[O-]
- 1,2-sn-glycerol 3-phosphate (MNXM5402; biggM:pa160190)
- acyl carrier protein (named as in the source reaction)

The same reaction in each source database:
- BiGG AGPAT160190: Acyl carrier protein + 1,2-sn-glycerol 3-phosphate = 1-hexadecanoyl-sn-glycerol 3-phosphate + 10methyl stearyoyl-ACP
